MNXR176338: UDP-galactose-dependent digalactosyldiacylglycerol synthase

Reaction: UDP (MNXM1102128) + H(+) (MNXM1) + 1-20:0-2-18:3-digalactosyldiacylglycerol (MNXM32593) = UDP-alpha-D-galactose (MNXM1104754) + 1-20:0-2-18:3-monogalactosyldiacylglycerol (MNXM32594)
Mass and charge balanced.
EC numbers: 2.4.1.241 (digalactosyldiacylglycerol synthase)

The same reaction in each source database:
- ModelSEED rxn22702 (UDP-galactose-dependent digalactosyldiacylglycerol synthase; DGD1; DGD2; DGDG synthase (ambiguous); RXN-1225.c.metaexp.CPD-8414_CPD-8421; UDP-galactose-dependent DGDG synthase; UDP-galactose:3-(beta-D-galactosyl)-1,2-diacyl-sn-glycerol 6-alpha-galactosyltransferase; UDP-galactose:MGDG galactosyltransferase; digalactosyldiacylglycerol synthase): UDP-galactose + 1-20:0-2-18:3-monogalactosyldiacylglycerol = UDP + 1-20:0-2-18:3-digalactosyldiacylglycerol
- ModelSEED rxn37144 (UDP-galactose-dependent digalactosyldiacylglycerol synthase; DGD1; DGD2; DGDG synthase (ambiguous); RXN-1225.d.metaexp.CPD-8414_CPD-8421; UDP-galactose-dependent DGDG synthase; UDP-galactose:3-(beta-D-galactosyl)-1,2-diacyl-sn-glycerol 6-alpha-galactosyltransferase; UDP-galactose:MGDG galactosyltransferase; digalactosyldiacylglycerol synthase): UDP-galactose + 1-20:0-2-18:3-monogalactosyldiacylglycerol = UDP + 1-20:0-2-18:3-digalactosyldiacylglycerol
